Complex: Dcd-Th-Slc18a2 complex
Species: Rattus norvegicus
Database: CORUM
Functions: monoamine transport
Cell line: Striatum
Purification: coimmunoprecipitation
Reference: PMID 19903816

Subunits (3):
- Ddc (dopa decarboxylase): Aromatic-L-amino-acid decarboxylase
- Slc18a2 (solute carrier family 18 member A2): Synaptic vesicular amine transporter
- Th (tyrosine hydroxylase): Tyrosine 3-monooxygenase
